Transport; Inner Membrane in Escherichia coli 'BL21-Gold(DE3)pLysS AG'
Subsystem of iECBD_1354, a genome-scale metabolic model of Escherichia coli 'BL21-Gold(DE3)pLysS AG'. It holds 5 reactions and 1 gene.

- H+ [periplasm] + S-Methyl-L-methionine [periplasm] => H+ [cytosol] + S-Methyl-L-methionine [cytosol]. S-methylmethionine permease (periplasm), no gene assigned.
- H+ [periplasm] + Xanthosine [periplasm] <=> H+ [cytosol] + Xanthosine [cytosol]. Xanthosine transport via proton symport (periplasm), no gene assigned.
- H+ [periplasm] + Uridine [periplasm] <=> H+ [cytosol] + Uridine [cytosol]. Uridine transport in via proton symport (periplasm), no gene assigned.
- H+ [cytosol] + Indole [cytosol] => H+ [periplasm] + Indole [periplasm]. Indole transport via proton symport, irreversible (periplasm), encoded by ECBD_3193.
- Cytidine [periplasm] + H+ [periplasm] <=> Cytidine [cytosol] + H+ [cytosol]. Cytidine transport in via proton symport (periplasm), no gene assigned.